Glycolysis, glycogen metabolism, and the pentose phosphate pathway
Metabolic perturbations after pediatric TBI: it’s not just about glucose. Caitlyn E Bowman, et al. Exp Neurol. ;316:74-84. PMC6739863, Fig. 2

Glucose 6-phosphate, an intermediate in glycolysis, can be used for glycogen synthesis in astrocytes or can contribute to the pentose phosphate pathway.

Text mining of the figure suggests these Homo sapiens genes: WDTC1
